sep00790 in Staphylococcus epidermidis ATCC 12228
Subsystem of Genome-scale metabolic model of Staphylococcus epidermidis ATCC 12228 (BioModels MODEL2012220002), a genome-scale metabolic model of Staphylococcus epidermidis ATCC 12228. It holds 22 reactions and 22 genes.

reaction | equation | compartment | EC | gene rule | PMID
ADCS: 4-amino-4-deoxychorismate synthase | Chorismate + L-Glutamine => 4-amino-4-deoxychorismate + L-Glutamate | cytosol | 2.6.1.85 | NP_764044.1 | -
ADCL: 4-aminobenzoate synthase | 4-amino-4-deoxychorismate => 4-Aminobenzoate + H+ + Pyruvate | cytosol | 4.1.3.38 | NP_764045.1 | -
DHPS2: Dihydropteroate synthase | 4-Aminobenzoate + 6-hydroxymethyl-dihydropterin pyrophosphate => Dihydropteroate + Diphosphate | cytosol | 2.5.1.15 | NP_765824.1 | -
DHFS: Dihydrofolate synthase | ATP + Dihydropteroate + L-Glutamate => ADP + 7,8-Dihydrofolate + H+ + Phosphate | cytosol | 6.3.2.12, 6.3.2.17 | NP_764893.1 | -
DHFR: Dihydrofolate reductase | 7,8-Dihydrofolate + H+ + Nicotinamide adenine dinucleotide phosphate - reduced <=> Nicotinamide adenine dinucleotide phosphate + 5,6,7,8-Tetrahydrofolate | cytosol | 1.5.1.3 | NP_764674.1 | -
ALKP: Alkaline phosphatase | Dihydroxyacetone phosphate + H2O => Dihydroxyacetone + Phosphate | cytosol | 3.1.3.-, 3.1.3.1, 3.1.3.2 | NP_765752.1 | -
ANS: Anthranilate synthase | Chorismate + L-Glutamine => Anthranilate + L-Glutamate + H+ + Pyruvate | cytosol | 4.1.3.27 | (NP_764043.1 and NP_764603.1) or (NP_764603.1 and NP_764604.1) | -
CPMPS: Cyclic pyranopterin monophosphate synthase | GTP + H2O => Cyclic pyranopterin monophosphate + Diphosphate | cytosol | 4.1.99.18 | NP_765396.1 or NP_765402.1 or (NP_765396.1 and NP_765402.1) | -
MPTS: Molybdopterin synthase | Cyclic pyranopterin monophosphate + Cu2+ + 2 MoaD Protein with thiocarboxylate => 4 H+ + 2 MoaD Protein with carboxylate + Molybdopterin | cytosol | - | NP_765399.1 | -
MPTAT: Molybdopterin adenylyltransferase | ATP + H+ + Molybdopterin => Adenylated molybdopterin + Diphosphate | cytosol | 2.7.7.75 | NP_765403.1 | -
BMOCOS: Bis-molybdenum cofactor synthase | Molybdenum cofactor + Adenylated molybdopterin => AMP + Bis-molybdenum cofactor + Cu2+ + 2 H+ | cytosol | - | NP_765401.1 | -
MOCOS: Molybdenum cofactor synthase | 2 H+ + Molybdate + Adenylated molybdopterin => AMP + Cu2+ + H2O + Molybdenum cofactor | cytosol | - | NP_765401.1 | -
DB4PS: 3,4-Dihydroxy-2-butanone-4-phosphate synthase | D-Ribulose 5-phosphate => 3,4-dihydroxy-2-butanone 4-phosphate + Formate + H+ | cytosol | 4.1.99.12 | NP_764994.1 | -
GTPCI: GTP cyclohydrolase I | GTP + H2O => 2-Amino-4-hydroxy-6-(erythro-1,2,3-trihydroxypropyl)dihydropteridine triphosphate + Formate + H+ | cytosol | 3.5.4.16 | NP_763892.1 or NP_764065.1 | -
AKP1: Alkaline phosphatase  Dihydroneopterin | 2-Amino-4-hydroxy-6-(erythro-1,2,3-trihydroxypropyl)dihydropteridine triphosphate + 3 H2O => Dihydroneopterin + 2 H+ + 3 Phosphate | cytosol | 3.1.3.1 | NP_765752.1 | -
DHNPA2r: Dihydroneopterin aldolase reversible | Dihydroneopterin <=> 6-hydroxymethyl dihydropterin + Glycolaldehyde | cytosol | 4.1.2.25 | NP_765823.1 | -
HPPK2: 6-hydroxymethyl-dihydropterin pyrophosphokinase | 6-hydroxymethyl dihydropterin + ATP => 6-hydroxymethyl-dihydropterin pyrophosphate + AMP + H+ | cytosol | 2.7.6.3 | NP_765822.1 | -
PTHPS: 6-pyruvoyltetrahydropterin synthase | 2-Amino-4-hydroxy-6-(erythro-1,2,3-trihydroxypropyl)dihydropteridine triphosphate => 6-Pyruvoyl-5,6,7,8-tetrahydropterin + Inorganic triphosphate | cytosol | 4.2.3.12 | NP_764041.1 | -
CPH4S: 6-carboxy-5,6,7,8-tetrahydropterin synthase | 2-Amino-4-hydroxy-6-(erythro-1,2,3-trihydroxypropyl)dihydropteridine triphosphate + H2O => Acetaldehyde + 6-carboxy-5,6,7,8-tetrahydropterin + H+ + Inorganic triphosphate | cytosol | 4.1.2.50 | NP_764041.1 | -
CDGS: 7-deaza-7-carboxyguanine synthase | 6-carboxy-5,6,7,8-tetrahydropterin + H+ => 7-deaza-7-carboxyguanine + Ammonium | cytosol | 4.3.99.3 | NP_763670.1 | -
CCGC | 7-deaza-7-carboxyguanine + ATP + Ammonium => 7-cyano-7-carbaguanine + ADP + H+ + H2O + Phosphate | cytosol | - | NP_764042.1 | -
GTPCII: GTP cyclohydrolase II | GTP + 3 H2O => Formate + 2 H+ + Diphosphate + 2 5 Diamino 6 hydroxy 4 5 phosphoribosylamino pyrimidine | cytosol | - | NP_764994.1 | -

Genes: NP_764045.1, NP_764044.1, NP_765752.1, NP_764043.1, NP_764603.1, NP_764604.1, NP_765401.1, NP_765396.1, NP_765402.1, NP_764994.1, NP_764674.1, NP_764893.1, NP_765823.1, NP_765824.1, NP_763892.1, NP_764065.1, NP_765822.1, NP_765403.1, NP_765399.1, NP_764042.1, NP_763670.1, NP_764041.1